SPRED2: pathway-derived functional interactions
Reactome functional interaction network. Organism: Homo sapiens.

SPRED2 is acted on by [expression control] FOXA1, FOXA2.
SPRED2 is functionally linked, without direction, to [same complex, shared input] FGFRL1, HRAS.